Reaction: NADH + H(+) + 4,5-Dihydroxypyrene = cis-4,5-Dihydroxy-4,5-dihydropyrene + NAD(+)
Mass and charge balanced.

The same reaction in each source database:
- KEGG: cis-4,5-Dihydroxy-4,5-dihydropyrene + NAD+ <=> 4,5-Dihydroxypyrene + NADH + H+
- ModelSEED: NAD + cis-4,5-Dihydroxy-4,5-dihydropyrene = NADH + H+ + 4,5-Dihydroxypyrene

Names: cis-4,5-dihydroxy-4,5-dihydropyrene:NAD+ 4,5-oxidoreductase; cis-4,5-Dihydroxy-4,5-dihydropyrene:NAD+ 4,5-oxidoreductase; R09162; cis-1,2-dihydro-1,2-dihydroxynaphthalene dehydrogenase
EC numbers: 1.3.1.29 (cis-1,2-dihydro-1,2-dihydroxynaphthalene dehydrogenase)
Source identifiers: KEGG R09162, ModelSEED rxn16024
MetaNetX MNXR112599
